A KEGG ortholog group

## Reactions catalysed
S,S-Dimethyl-beta-propiothetin <=> Dimethyl sulfide + Acrylic acid (R02574)

## Pathways
Sulfur metabolism (map00920)
Metabolic pathways (map01100)
Microbial metabolism in diverse environments (map01120)
Sulfur cycle (map01320)

## Modules
Dimethylsulfoniopropionate (DMSP) degradation, cleavage pathway, DMSP => acrylate => acetyl-CoA (M00992)

## Functional classification
Enzymes > 4. Lyases > 4.4  Carbon-sulfur lyases > 4.4.1  Carbon-sulfur lyases (only sub-subclass identified to date) > 4.4.1.3  this ortholog

The ortholog described above: dimethylpropiothetin dethiomethylase
KEGG ortholog K28069
Symbol: dddY
EC: 4.4.1.3

## Cross-references
GO: 0047869

## References
Curson AR et al. DddY, a periplasmic dimethylsulfoniopropionate lyase found in taxonomically diverse species of Proteobacteria. ISME J 5:1191-200 (2011) doi:10.1038/ismej.2010.203
